MNXR200346: reaction in the MetaNetX namespace

Reaction: fucoxanthin = dinoxanthin
Not balanced or not checked.

The same reaction in each source database:
- MetaCyc RXN-23874: dinoxanthin => fucoxanthin
